Isopentenyl diphosphate biosynthesis via DXP pathway in Ehrlichia ruminantium (strain Welgevonden)

Class: Isoprenoid biosynthesis

Sub-pathway: isopentenyl diphosphate from 1-deoxy-D-xylulose 5-phosphate
Step 1 of 6: 1-deoxy-D-xylulose 5-phosphate reductoisomerase, gene dxr (Erum4750), UniProt Q5HB55, EC 1.1.1.267
  1-deoxy-D-xylulose 5-phosphate + NADPH + H(+) => 2-C-methyl-D-erythritol 4-phosphate + NADP(+) [RHEA:13717]
  Cofactors: Mg(2+), Mn(2+)
  Function: Catalyzes the NADPH-dependent rearrangement and reduction of 1-deoxy-D-xylulose-5-phosphate (DXP) to 2-C-methyl-D-erythritol 4-phosphate (MEP).
  Evidence for the pathway: by sequence model
Step 3 of 6: 4-diphosphocytidyl-2-C-methyl-D-erythritol kinase, gene ispE (Erum3340), UniProt Q5HBJ6, EC 2.7.1.148
  4-CDP-2-C-methyl-D-erythritol + ATP = 4-CDP-2-C-methyl-D-erythritol 2-phosphate + ADP + H(+) [RHEA:18437]
  Function: Catalyzes the phosphorylation of the position 2 hydroxy group of 4-diphosphocytidyl-2C-methyl-D-erythritol.
  Evidence for the pathway: by sequence model
Step 4 of 6: 2-C-methyl-D-erythritol 2,4-cyclodiphosphate synthase, gene ispF (Erum1020), UniProt Q5HC74, EC 4.6.1.12
  4-CDP-2-C-methyl-D-erythritol 2-phosphate = 2-C-methyl-D-erythritol 2,4-cyclic diphosphate + CMP [RHEA:23864]
  Cofactors: a divalent metal cation
  Function: Involved in the biosynthesis of isopentenyl diphosphate (IPP) and dimethylallyl diphosphate (DMAPP), two major building blocks of isoprenoid compounds. Catalyzes the conversion of 4-diphosphocytidyl-2-C-methyl-D-erythritol 2-phosphate (CDP-ME2P) to 2-C-methyl-D-erythritol 2,4-cyclodiphosphate (ME-CPP) with a corresponding release of cytidine 5-monophosphate (CMP).
  Evidence for the pathway: by sequence model
Step 5 of 6: 4-hydroxy-3-methylbut-2-en-1-yl diphosphate synthase (flavodoxin), gene ispG (Erum4730), UniProt Q5HB57, EC 1.17.7.3
  (2E)-4-hydroxy-3-methylbut-2-enyl diphosphate + oxidized [flavodoxin] + H2O + 2 H(+) = 2-C-methyl-D-erythritol 2,4-cyclic diphosphate + reduced [flavodoxin] [RHEA:43604]
  Cofactors: [4Fe-4S] cluster
  Function: Converts 2C-methyl-D-erythritol 2,4-cyclodiphosphate (ME-2,4cPP) into 1-hydroxy-2-methyl-2-(E)-butenyl 4-diphosphate.
  Evidence for the pathway: by sequence model
Step 6 of 6: 4-hydroxy-3-methylbut-2-enyl diphosphate reductase, gene ispH (Erum5180), UniProt Q5HB13, EC 1.17.7.4
  isopentenyl diphosphate + 2 oxidized [2Fe-2S]-[ferredoxin] + H2O = (2E)-4-hydroxy-3-methylbut-2-enyl diphosphate + 2 reduced [2Fe-2S]-[ferredoxin] + 2 H(+) [RHEA:24488]
  dimethylallyl diphosphate + 2 oxidized [2Fe-2S]-[ferredoxin] + H2O = (2E)-4-hydroxy-3-methylbut-2-enyl diphosphate + 2 reduced [2Fe-2S]-[ferredoxin] + 2 H(+) [RHEA:24825]
  Cofactors: [4Fe-4S] cluster
  Function: Catalyzes the conversion of 1-hydroxy-2-methyl-2-(E)-butenyl 4-diphosphate (HMBPP) into a mixture of isopentenyl diphosphate (IPP) and dimethylallyl diphosphate (DMAPP). Acts in the terminal step of the DOXP/MEP pathway for isoprenoid precursor biosynthesis.
  Evidence for the pathway: by sequence model
